EC 3.1.1.11: pectinesterase (BRENDA) (part 12 of 14)
Reaction: Pectin + n H2O = n methanol + pectate

Stability:
- at lower pressure of 300-400 MPa and higher temperatures of above 64°C an antagonistic effect of pressure and heat is observed, high pressure prevents inactivation; Musa acuminata [Ly-Nguyen 2003]
- enzyme is very pressure resistant, inactivation at 900 MPa is slower as compared at atmospheric pressure; Solanum lycopersicum [Van Den Broeck 2000]
- extremely pressure stable enzyme; Fragaria x ananassa [Ly-Nguyen 2004]
- high pressure stabilizes enzyme activity; Aspergillus aculeatus [Duvetter 2005]
- highly pressure stable, no loss of activity upon treatment at 700 MPa for 1 h at 25°C; Aspergillus aculeatus [Duvetter 2005]
- increased temperature stability after immobilization; Solanum lycopersicum, Aspergillus foetidus [Markovic 1985a]
- loss of activity in concentrated maltodextrin or sucrose solutions; Solanum lycopersicum [Terefe 2005]
- pressure and temperature stable enzyme; Musa acuminata [Ly-Nguyen 2004]
- pressure increases stability towards thermal inativation; Aspergillus aculeatus [Dirix 2005]
- pressure labile enzyme; Daucus carota [Ly-Nguyen 2004]
- pressure stable up to 600 MPa, loss of activity at 700 and 800 MPa; Capsicum annuum [Castro 2004]
- purified enzyme is more heat-stable than enzyme in fruit juice, enzyme is pressure-stable between 550 and 700 Mpa; Solanum lycopersicum [Fachin 2002]
- repeated freezing and thawing results in a substantial loss of activity; Dickeya chrysanthemi [Pitkänen 1992]
- significant loss of activity after freezing and thawing; Dickeya chrysanthemi [Laurent 2000]
- the highest level of inactivation of PME (96.8%) is obtained using a combination of preheating to 50°C and a pulsed electric fields treatment time of 0.1 ms at 40 kV/cm; Citrus x paradisi [Riener 2009]
- very pressure stable, no inactivation up to 700 MPa; Aspergillus aculeatus [Dirix 2005]

Storage:
- -20°C, crude extract, several weeks, no significant loss of activity; Arabidopsis thaliana [Dedeurwaerder 2009]
- 25°C, purified enzyme, 3 weeks, no significant loss of activity; Solanum lycopersicum [Spelbrink 2014]
- 4°C, enzyme immobilized onto glutaraldehyde-containing amino group functionalized porous glass beads surface, 30 days, retains 50% of its initial activity; Prunus armeniaca [Karakus 2009]
- 4°C, enzyme in freshly squeezed orange juice, 62 days, the total enzyme activity remains nearly constant irrespective of the previous thermal treatment; Citrus sinensis [Hirsch 2008]
- 4°C, free enzyme, 30 days, retains 25% of its initial activity; Prunus armeniaca [Karakus 2009]
- 4°C, fully stable for several months; Ficus pumila var. awkeotsang [Peng 2005]
- 4°C, pH 7.5, 0.1 M NaCl, 2 years, less than 15% loss of activity; Citrus sinensis [Versteeg 1979]
- 4°C, purified enzyme, stable for 1 week; Dickeya chrysanthemi [Laurent 2000]
- 4°C, stable for at least 1 week; Dickeya chrysanthemi [Pitkänen 1992]
- room temperature, fully stable for several days; Ficus pumila var. awkeotsang [Peng 2005]

Crystal structure:
- complex between enzyme and PMEI, vapor diffusion technique; Solanum lycopersicum [Di Matteo 2005]
- hanging drop vapor diffusion method; Daucus carota, Dickeya chrysanthemi [Johansson 2002, Jenkins 2001]
- purified enzyme in deglycosylated and Asn-linked N-acetylglucosamine-stub forms, hanging drop vapor diffusion method, drops of 0.002 ml from protein and reservoir solutions in the ratios of 1:1 and 2:3, the latter containing 1.9 M (NH4)2SO4, 100 mM sodium acetate, pH 3.6, (EndoHf-deglycosylated Ani-PME2), or 1.8 M (NH4)2SO4, 100 mM sodium acetate, pH 4.1 (PNGaseF-deglycosylated Ani-PME2), 21°C, 1 week, method optimization, X-ray diffraction structure determination and analysis at 1.75-1.80 A resolution, molecular replacement using the structure of PMEs from Solanum lycopersicum (PDB code 1xg2) and Daucus carota (PDB code 1gq8) as search models; Aspergillus niger [Kent 2016]
- sitting drop vapor diffusion method, using 25% (w/v) PEG 3350, 0.1 M citric acid pH 3.5; Sphenophorus levis [Evangelista 2014]
- the inactive D178A PME mutant in complex with specifically methylated hexagalacturonates, 3 mg/ml protein, crystallization solutions contain 0.1 M MES, pH 6.5, 10% dioxane and 1.6 M ammonium sulfate, and dilutions of that crystallisation buffer with H2O, or 0.1 M MES, pH 6.5, and 12% w/v PEG 20000, X-ray diffraction structure determination and anaylsis at 1.7-1.9 A resolution; Dickeya chrysanthemi [Fries 2007]

Cloning:
- diverse isozymes, DNA sequence anaylsis, phylogenetic tree, PME transcriptomes, overview; Arabidopsis thaliana [Pelloux 2007]
- DNA and amino acid sequence determination and analysis, expression in Escherichia coli; Kali turgidum [Barderas 2007]
- DNA sequence anaylsis, overview; Daucus carota [Pelloux 2007]
- DNA sequence anaylsis, phylogenetic tree, overview; Oryza sativa [Pelloux 2007]
- DNA sequence anaylsis,phylogenetic tree, PME transcriptomes, overview; Populus trichocarpa [Pelloux 2007]
- DNA sequence and phylogenetic analysis; Arabidopsis thaliana [Chen 2007]
- expressed as GFP-fusion protein in host strain, overexpression of PME results in reduced pollen tube growth; Nicotiana tabacum [Bosch 2005]
- expressed in Escherichia coli; Dickeya chrysanthemi, Ficus pumila var. awkeotsang [Laurent 2000, Ding 2002]
- expressed in Escherichia coli strain JM101, IPTG induction at 37°C instead of 25-28°C results in approximately 10times less PME activity in the extract; Arabidopsis thaliana [Dedeurwaerder 2009]
- expressed in Escherichia coli strain M15, the recombinant PME proteins (full-length and mature) do not show either PME or RIP activity; Arabidopsis thaliana [De-la-Pena 2008]
- expressed in Escherichia coli Top10F' cells; Citrus sinensis [Savary 2013]
- expressed in Nicotiana benthamiana fused with the gene for the green fluorescent protein; Nicotiana benthamiana [Gasanova 2008]
- expressed in Nicotiana tabacum fused with the gene for the green fluorescent protein; Nicotiana tabacum [Gasanova 2008]
- expressed in Pichia pastoris; Sphenophorus levis, Aspergillus flavus [Evangelista 2014, Jiang 2014]
- expressed in Pichia pastoris as secretory protein; Ficus pumila var. awkeotsang [Peng 2005]
- expressed in Pichia pastoris strain GS115; Penicillium oxalicum, Aspergillus niger [Tu 2014, Jiang 2013]
- expressed in Pichia pastoris strain KM71; Olea europaea [Salamanca 2010]
- expression in Bacillus subtilis; Dickeya chrysanthemi [Heikinheimo 1991]
- expression of wild-type and mutant enzymes in Escherichia coli strain NM522; Dickeya chrysanthemi [Fries 2007]
- expression under the control of the CaMV 35S promoter in transgenic Nicotiana tabacum; Solanum lycopersicum [Gaffe 1997]
- gene Cthe_2949, DNA and amino acid sequence determination and analysis and tree, recombinant expression of His6-tagged enzyme in Escherichia coli strain BL21(DE3); Acetivibrio thermocellus [Rajulapati 2017]
- gene Cthe_2949, sequence comparisons and phylogenetic analysis; Acetivibrio thermocellus [Rajulapati 2018]
- gene pme-zj5a, DNA and amino acid sequence determination and analysis, sequence comparisons and phylogenetic tree, recombinant expression in Pichia pastoris strain GS115 to 71.11 U/ml after induction with methanol for 20 h at 30°C; Aspergillus niger [Zhang 2018]
- gene PME3, quantitative real-time RT-PCR enzyme expression analysis; Arabidopsis thaliana [Senechal 2017]
- gene PME6, DNA and amino acid sequence determination and analysis, recombinant expression of YFP-tagged enzyme in the seed coat and cells of the embryos, the HMS-YFP fusions does not have enough HMS activity to compensate for the hms mutation; Arabidopsis thaliana [Levesque-Tremblay 2015]
- gene pmeB, DNA and amino acid sequence determination and analysis, recombinant expression in Pichia pastoris, the recombinant enzyme is secreted to the culture medium; Aspergillus niger [Kent 2016]
- gene Pmeu1 encodes a salt-dependent isozyme, expression of PMEU1 and the antisense construct in leaves and fruits of transgenic tomato plants, expression analysis, overview; Solanum lycopersicum [Phan 2007]
- gene pmt, quantitative realtime PCR expression analysis; Xanthomonas oryzae pv. oryzae [Tayi 2016]
- in the tomato genome, there exists 79 PMEs with temporally and spatially regulated expression, quantitative realtime PCR expression analysis; Solanum lycopersicum [Jeong 2018]
- luPME5 isoform; Linum usitatissimum [Al-Qsous 2004]
- overexpression in Escherichia coli; Dickeya chrysanthemi [Shevchik 1996]
- overexpression under control of the Aspergilus oryzae TEF1 promoter; Aspergillus oryzae [Kitamoto 1999]
- recombinant expression in Pichia pastoris strain GS115, the enzyme is secreted to the culture medium; Botrytis cinerea [L'Enfant 2015]
- recombinant expression of wild-type enzyme and mutants in Nicotiana benthamiana leaves via the Agrobacterium tumefaciens strain GV3101 transfection method, quantitative RT-PCR enzyme expression analysis; Arabidopsis thaliana [Yan 2018]
- recombinant overexpression of His-tagged isozyme PME31 in Escherichia coli strain JM101; Arabidopsis thaliana [L'Enfant 2015]
- sequence comparisons of 43 pme genes in Oryza sativa, and phylogenetic analysis; Oryza sativa [Jeong 2015]
- sequence comparisons, the Sl-pectinase ORF, excluding the coding sequence for signal peptide, is cloned in frame with His-tag into pPICZalphaA and pPICZalphaB expression vectors, recombinant overexpression in Pichia pastoris strain KM71H; Sphenophorus levis [Habrylo 2018]
- transient co-expression of the tobacco enzyme with Tobacco mosaic virus TMV-GFP fusion protein in Nicotiana benthamiana plants via transfection mediated by Agrobacterium tumefaciens strain GV3110, the co-expression results in increased virus-induced RNA silencing with inhibition of GFP production, virus RNA degradation, stimulation of siRNAs production, overview; Nicotiana benthamiana [Dorokhov 2006]
- YFP-tagged protein expressed in host; Arabidopsis thaliana [Tian 2006]

Purification:
- 4 enzyme forms: A, B, C and D; Solanum lycopersicum [Warrilow 1994]
- affinity purification with immobilized pectin methylesterase-inhibitor protein; Citrus sinensis [Savary 2010]
- ammonium sulfate fractionation; Psidium guajava [Carvalho 2008]
- ammonium sulfate precipitation; Malus sp. [Zhi 2008]
- ammonium sulfate precipitation and DEAE cellulose column chromatography; Solanum lycopersicum [Kant 2012]
- ammonium sulfate precipitation and NH-Sepharose 4B PME-inhibitor column chromatography; Citrus sinensis [Sampedro 2008]
- ammonium sulfate precipitation and Ni-NTA agarose column chromatography; Arabidopsis thaliana [Dedeurwaerder 2009]
- ammonium sulfate precipitation, dialysis, and DEAE-Sephadex gel filtration; Prunus armeniaca [Ozler 2008]
- ammonium sulfate precipitation, HisTrap column chromatography, and SOURCE 30Q column chromatography; Aspergillus flavus [Jiang 2014]
- ammonium sulfate precipitation, HiTrap Q column chromatography, and Resource S column chromatography; Aspergillus niger [Jiang 2013]
- ammonium sulfate precipitation, Q Sepharose column chromatography, and Superdex 200 gel filtration; Datura inoxia, Datura stramonium, Datura metel [Dixit 2013]
- ammonium sulfate precipitation, Sephadex G-100 gel filtration, and Sephadex C-50 gel filtration; Aspergillus pseudoglaucus [Arotupin 2008]
- DE52 column chromatography, SP-Sepharose column chromatography, Mono-S column chromatography, and Superdex 75 gel filtration; Actinidia deliciosa [Ciardiello 2008]
- DEAE-Sepharose column chromatography and PME-IP affinity chromatography; Citrus sinensis [Savary 2013]
- from fruit rag tissue; Citrus sinensis [Cameron 2005]
- further purification of a commercial preparation by gel filtration; Aspergillus aculeatus [Duvetter 2006]
- good results of purification is obtained on silanized CPG or keratin coated silica gel supports; Aspergillus niger [Lobarzewski 1985]
- heparin-Sepharose column chromatography, S-sepharose column chromatography, and Superdex-75 gel filtration; Citrus bergamia [Laratta 2008]
- Hi-Trap SP column chromatography and heparin affinity column chromatography; Citrus sinensis [Lee 2008]
- homogeneity, one-step purification; Dickeya chrysanthemi [Laurent 2000]
- isoenzyme PE I and isoenzyme PE II; Phytophthora infestans [Foerster 1988, Foerster 1985]
- isoenzyme PE I and PE II; Aspergillus oryzae [Lim 1983]
- isoenzyme PE II; Aspergillus oryzae [Lim 1983]
- isoenzyme PME I and PME II; Carica papaya [Lim 1993]
- native enzyme 10.6fold from unripe fruits by anion exchange chromatography and gel filtration; Carica papaya [Kotnala 2018]
- native enzyme from fruits partially by ammonium sufate fractionation and dialysis; Prunus armeniaca [Uenal 2015]
- native enzyme from pollen by gel filtration, anion exchange chromatography and isoelectric focusing; Kali turgidum [Barderas 2007]
- native enzyme partially from fruits by ammonium sulfate fractionation and dialysis; Solanum lycopersicum [Duvetter 2006]
- native enzyme partially, 5.8fold by cation exchange chromatography; Solanum lycopersicum [Verlent 2007]
- native isozymes about 12fold by ammonium sulfate fractionation, PME inhibitor PMEI affinity chromatography, and cation exchange chromatography; Solanum lycopersicum [Plaza 2007]
- native isozymes PME1 389fold and PME2 125fold by ammonium sulfate fractionation, anion exchange chromatography, and gel filtration; Malpighia glabra [de Assis 2007]
- Ni-NTA column chromatography; Sphenophorus levis [Evangelista 2014]
- Ni-NTA His-bind resin chromatography, DEAE-Sephadex gel filtration, CM-cellulose column chromatography, and Shephacryl SH-100 gel filtration; Arabidopsis thaliana [De-la-Pena 2008]
- partial; Carica papaya, Linum usitatissimum, Psidium guajava, Citrus sinensis [Lourenco 1984, Al-Qsous 2004, Leite 2005, Do Amaral 2005]
- partial purification by ammonium sulfate precipitation and dialysis; Prunus armeniaca [Karakus 2009]
- partial, 3 isoenzymes: I, II and III; Linum usitatissimum [Gaffe 1992]
- partial, isoenzyme PE I and PE II; Phaseolus vulgaris [Laats 1997]
- partially purified by CS174 EBA resin column chromatography; Solanum lycopersicum [Spelbrink 2014]
- pectinesterase I and II; Citrus sinensis [Versteeg 1979]
- phenyl Sepharose column chromatography and Sephacryl S100 gel filtration; Olea europaea [Salamanca 2010]
- recombinant enzyme from Pichia pastoris cell-free culture medium by anion exchange chromatography and ultrafiltration; Aspergillus niger [Kent 2016]
- recombinant enzyme from Pichia pastoris strain GS115; Aspergillus niger [Zhang 2018]
- recombinant enzyme from Pichia pastoris strain GS115 culture medium by dialysis and anion exchange chromatography; Botrytis cinerea [L'Enfant 2015]
- recombinant His-tagged enzyme from pastoris strain KM71H by nickel affinity chromatography; Sphenophorus levis [Habrylo 2018]
- recombinant His-tagged isozyme PME31 from Escherichia coli strain JM101 by nickel affinity chromatography; Arabidopsis thaliana [L'Enfant 2015]
- recombinant His6-tagged enzyme from Escherichia coli strain BL21(DE3) by metal affinity chromatography and dialysis; Acetivibrio thermocellus [Rajulapati 2017]
- recombinant protein and native protein from host; Ficus pumila var. awkeotsang [Peng 2005]
- resource Q column chromatography; Penicillium oxalicum [Tu 2014]
- Superdex-75 gel filtration; Aspergillus aculeatus [Plaza 2008]
- two isoforms, homogeneity; Aspergillus japonicus [Semenova 2003]

References:
[Foerster 1988] Foerster, H. Pectinesterases from Phytophthora infestans (1988), Methods Enzymol., 161, 355-361.
[Markovic 1985a] Markovic, O.; Machova, E. Immobilization of pectin esterase from tomatoes and Aspergillus foetidus on various supports (1985), Collect. Czech. Chem. Commun., 50, 2021-2027.
[Lobarzewski 1985] Lobarzewski, J.; Fiedurek, J.; Ginalska, G.; Wolski, T. New matrices for the purification of pectinases by affinity chromatography (1985), Biochem. Biophys. Res. Commun., 131, 666-674.
[Foerster 1985] Foerster, H.; Rasched, I. Purification and characterization of extracellular pectinesterases from Phytophtora infestans (1985), Plant Physiol., 77, 109-112.
[Lourenco 1984] Lourenco, E.J.; Catutani, A.T. Purification and properties of pectinesterase from papaya (1984), J. Sci. Food Agric., 35, 1120-1127.
[Lim 1983] Lim, J.Y.; Fujio, Y.; Ueda, S. Purification and characterization of pectinesterase and pectin lyase from Aspergillus oryzae A-3 (1983), J. Appl. Biochem., 5, 91-98.
[Versteeg 1979] Versteeg, C. Pectinesterases from the orange fruit - their purification, general characteristics and juice cloud destabilizating properties (1979), Agric. Res. Rep. (Versl. Landbouwkd. Onderz.), 892, 1-109.
[Gaffe 1992] Gaffe, J.; Morvan, C.; Jauneau, A.; Demarty, M. Partial purification of flax cell wall pectin methylesterase (1992), Phytochemistry, 31, 761-765.
[Warrilow 1994] Warrilow, A.G.S.; Turner, R.J.; Jones, M.G. A novel form of pectinesterase in tomato (1994), Phytochemistry, 35, 863-868.
[Gaffe 1997] Gaffe, J.; Tiznado, M.E.; Handa, A.K. Characterization and functional expression of a ubiquitously expressed tomato pectin methylesterase (1997), Plant Physiol., 114, 1547-1556.
[Kitamoto 1999] Kitamoto, N.; Okada, H.; Yoshino, S.; Ohmiya, K.; Tsukagoshi, N. Pectin methylesterase gene (pmeA) from Aspergillus oryzae KBN616: its sequence analysis and overexpression, and characterization of the gene product (1999), Biosci. Biotechnol. Biochem., 63, 120-124.
[Heikinheimo 1991] Heikinheimo, R.; Hemilä, H.; Pakkanen, R.; Palva, I. Production of pectin methylesterase from Erwinia chrysanthemi B374 in Bacillus subtilis (1991), Appl. Microbiol. Biotechnol., 35, 51-55.
[Laats 1997] Laats, M.M.; Grosdenis, F.; Recourt, K.; Voragen, A.G.J.; Wichers, H.J. Partial purfication and characterization of pectin methylesterase from green beans (Phaseolus vulgaris L.). (1997), J. Agric. Food Chem., 45, 572-577.
[Pitkänen 1992] Pitkänen, K.; Heikinheimo, R.; Pakkanen, R. Purification and characterization of Erwinia chrysanthemi B374 pectin methylesterase produced by Bacillus subtilis (1992), Enzyme Microb. Technol., 14, 832-836.
[Lim 1993] Lim, Y.M.; Chung, M.C.M. Isolation and characterization of pectin methylesterase from papaya (1993), Arch. Biochem. Biophys., 307, 15-20.
[Shevchik 1996] Shevchik, V.E.; Condemine, G.; Hugouvieux-Cotte-Pattat, N.; Robert-Baudouy, J. Characterization of pectin methylesterase B, an outer membrane lipoprotein of Erwinia chrysanthemi 3937 (1996), Mol. Microbiol., 19, 455-466.
[Semenova 2003] Semenova, M.V.; Grishutin, S.G.; Gusakov, A.V.; Okunev, O.N.; Sinitsyn, A.P. Isolation and properties of pectinases from the fungus Aspergillus japonicus (2003), Biochemistry (Moscow), 68, 559-569.
[Fachin 2002] Fachin, D.; Van Loey, A.M.; Nguyen, B.L.; Verlent, I.; Indrawati; Hendrickx, M.E. Comparative Study of the inactivation kinetics of pectin methylesterase in tomato juice and purified form (2002), Biotechnol. Prog., 18, 739-744.
[Laurent 2000] Laurent, F.; Kotoujansky, A.; Bertheau, Y. Overproduction in Escherichia coli of the pectin methylesterase A from Erwinia chrysanthemi 3937: one-step purification, biochemical characterization, and production of polyclonal antibodies (2000), Can. J. Microbiol., 46, 474-480.
[Johansson 2002] Johansson, K.; El-Ahmad, M.; Friemann, R.; Jornvall, H.; Markovic, O.; Eklund, H. Crystal structure of plant pectin methylesterase (2002), FEBS Lett., 514, 243-249.
[Van Den Broeck 2000] Van Den Broeck, I.; Ludikhuyze, L.R.; Van Loey, A.M.; Hendrickx, M.E. Effect of temperature and/or pressure on tomato pectinesterase activity (2000), J. Agric. Food Chem., 48, 551-558.
[Ding 2002] Ding, J.L.; Hsu, J.S.; Wang, M.M.; Tzen, J.T. Purification and glycosylation analysis of an acidic pectin methylesterase in jelly fig (Ficus awkeotsang) achenes (2002), J. Agric. Food Chem., 50, 2920-2925.
[Ly-Nguyen 2003] Ly-Nguyen, B.; Van Loey, A.M.; Smout, C.; Verlent, I.; Duvetter, T.; Hendrickx, M.E. Effect of mild-heat and high-pressure processing on banana pectin methylesterase: a kinetic study (2003), J. Agric. Food Chem., 51, 7974-7979.
[Jenkins 2001] Jenkins, J.; Mayans, O.; Smith, D.; Worboys, K.; Pickersgill, R.W. Three-dimensional structure of Erwinia chrysanthemi pectin methylesterase reveals a novel esterase active site (2001), J. Mol. Biol., 305, 951-960.
[Al-Qsous 2004] Al-Qsous, S.; Carpentier, E.; Klein-Eude, D.; Burel, C.; Mareck, A.; Dauchel, H.; Gomord, V.; Balange, A.P. Identification and isolation of a pectin methylesterase isoform that could be involved in flax cell wall stiffening (2004), Planta, 2004, 369-378.
[Dirix 2005] Dirix, C.; Duvetter, T.; Loey, A.V.; Hendrickx, M.; Heremans, K. The in situ observation of the temperature and pressure stability of recombinant Aspergillus aculeatus pectin methylesterase with Fourier transform IR spectroscopy reveals an unusual pressure stability of beta-helices (2005), Biochem. J., 392, 565-571.
[Tian 2006] Tian, G.W.; Chen, M.H.; Zaltsman, A.; Citovsky, V. Pollen-specific pectin methylesterase involved in pollen tube growth (2006), Dev. Biol., 294, 83-91.
[Duvetter 2005] Duvetter, T.; Van Loey, A.; Smout, C.; Verlent, I.; Nguyen, B.L.; Hendrickx, M. Aspergillus aculeatus pectin methylesterase: study of the inactivation by temperature and pressure and the inhibition by pectin methylesterase inhibitor (2005), Enzyme Microb. Technol., 36, 385-390.
[Leite 2005] Leite, K.M.d.S.C.; Tadiotti, A.C.; Baldochi, D.; Oliveira, O.M.M.F. Partial purification, heat stability and kinetic characterization of the pectinmethylesterase from Brazilian guava, Paluma cultivars (2005), Food Chem., 94, 565-572.
[Castro 2004] Castro, S.M.; Van Loey, A.; Saraiva, J.A.; Smout, C.; Hendrickx, M. Activity and process stability of purified green pepper (Capsicum annuum) pectin methylesterase (2004), J. Agric. Food Chem., 52, 5724-5729.
[Ly-Nguyen 2004] Ly-Nguyen, B.; Van Loey, A.M.; Smout, C.; Verlent, I.; Duvetter, T.; Hendrickx, M.E. Effect of intrinsic and extrinsic factors on the interaction of plant pectin methylesterase and its proteinaceous inhibitor from kiwi fruit (2004), J. Agric. Food Chem., 52, 8144-8150.
[Cameron 2005] Cameron, R.G.; Savary, B.J.; Hotchkiss, A.T.; Fishman, M.L. Isolation, characterization, and pectin-modifying properties of a thermally tolerant pectin methylesterase from Citrus sinensis var. Valencia (2005), J. Agric. Food Chem., 53, 2255-2260.
[Terefe 2005] Terefe, N.S.; Delele, M.A.; Van Loey, A.; Hendrickx, M. Effects of cryostabilizers, low temperature, and freezing on the kinetics of the pectin methylesterase-catalyzed de-esterification of pectin (2005), J. Agric. Food Chem., 53, 2282-2288.
[Peng 2005] Peng, C.C.; Hsiao, E.S.; Ding, J.L.; Tzen, J.T. Functional expression in pichia pastoris of an acidic pectin methylesterase from jelly fig (Ficus awkeotsang) (2005), J. Agric. Food Chem., 53, 5612-5616.
[Do Amaral 2005] Do Amaral, S.H.; De Assis, S.A.; Oliveira, O.M.M.D.F. Partial purification and characterization of pectin methylesterase from orange (Citrus sinensis) CV. Pera-Rio (2005), J. Food Biochem., 29, 367-380.
[Di Matteo 2005] Di Matteo, A.; Giovane, A.; Raiola, A.; Camardella, L.; Bonivento, D.; De Lorenzo, G.; Cervone, F.; Bellincampi, D.; Tsernoglou, D. Structural basis for the interaction between pectin methylesterase and a specific inhibitor protein (2005), Plant Cell, 17, 849-858.
[Bosch 2005] Bosch, M.; Cheung, A.Y.; Hepler, P.K. Pectin methylesterase, a regulator of pollen tube growth (2005), Plant Physiol., 138, 1334-1346.
[Barderas 2007] Barderas, R.; Garcia-Selles, J.; Salamanca, G.; Colas, C.; Barber, D.; Rodriguez, R.; Villalba, M. A pectin methylesterase as an allergenic marker for the sensitization to Russian thistle (Salsola kali) pollen (2007), Clin. Exp. Allergy, 37, 1111-1119.
[Fries 2007] Fries, M.; Ihrig, J.; Brocklehurst, K.; Shevchik, V.E.; Pickersgill, R.W. Molecular basis of the activity of the phytopathogen pectin methylesterase (2007), EMBO J., 26, 3879-3887.
[Verlent 2007] Verlent, I.; Hendrickx, M.; Verbeyst, L.; Van Loey, A. Effect of temperature and pressure on the combined action of purified tomato pectinmethylesterase and polygalacturonase in presence of pectin (2007), Enzyme Microb. Technol., 40, 1141-1146.
[Dorokhov 2006] Dorokhov, Y.L.; Frolova, O.Y.; Skurat, E.V.; Ivanov, P.A.; Gasanova, T.V.; Sheveleva, A.A.; Ravin, N.V.; Maekinen, K.M.; Klimyuk, V.I.; Skryabin, K.G.; Gleba, Y.Y.; Atabekov, J.G. A novel function for a ubiquitous plant enzyme pectin methylesterase: the enhancer of RNA silencing (2006), FEBS Lett., 580, 3872-3878.
[Duvetter 2006] Duvetter, T.; Fraeye, I.; Sila, D.N.; Verlent, I.; Smout, C.; Hendrickx, M.; Van Loey, A. Mode of de-esterification of alkaline and acidic pectin methyl esterases at different pH conditions (2006), J. Agric. Food Chem., 54, 7825-7831.
[Plaza 2007] Plaza, L.; Duvetter, T.; Monfort, S.; Clynen, E.; Schoofs, L.; Van Loey, A.M.; Hendrickx, M.E. Purification and thermal and high-pressure inactivation of pectinmethylesterase isoenzymes from tomatoes (Lycopersicon esculentum): a novel pressure labile isoenzyme (2007), J. Agric. Food Chem., 55, 9259-9265.
[Chen 2007] Chen, L.; Ye, D. Roles of pectin methylesterases in pollen-tube growth (2007), J. Integr. Plant Biol., 49, 94-98.
[de Assis 2007] de Assis, S.A.; Martins, A.B.; Oliveira, O.M. Purification and characterization of pectin methylesterase from acerola (Malpighia glabra L.) (2007), J. Sci. Food Agric., 87, 1845-1849.
[Phan 2007] Phan, T.D.; Bo, W.; West, G.; Lycett, G.W.; Tucker, G.A. Silencing of the major salt-dependent isoform of pectinesterase in tomato alters fruit softening (2007), Plant Physiol., 144, 1960-1967.
[Pelloux 2007] Pelloux, J.; Rusterucci, C.; Mellerowicz, E.J. New insights into pectin methylesterase structure and function (2007), Trends Plant Sci., 12, 267-277.
[De-la-Pena 2008] De-la-Pena, C.; Badri, D.V.; Vivanco, J.M. Novel role for pectin methylesterase in Arabidopsis: A new function showing ribosome-inactivating protein (RIP) activity (2008), Biochim. Biophys. Acta, 1780, 773-783.
[Arotupin 2008] Arotupin, D.J.; Akinyosoye, F.A.; Onifade, A.K. Purification and characterization of pectin methylesterase from Aspergillus repens isolated from cultivated soil (2008), Afr. J. Biotechnol., 7, 1991-1998.
[Riener 2009] Riener, J.; Noci, F.; Cronin, D.A.; Morgan, D.J.; Lyng, J.G. Combined effect of temperature and pulsed electric fields on pectin methyl esterase inactivation in red grapefruit juice (Citrus paradisi) (2009), Eur. Food Res. Technol., 228, 373-379.
[Laratta 2008] Laratta, B.; De Masi, L.; Minasi, P.; Giovane, A. Pectin methylesterase in Citrus bergamia R.: purification, biochemical characterization and sequence of the exon related to the enzyme active site (2008), Food Chem., 110, 829-837.
[Plaza 2008] Plaza, L.; Duvetter, T.; Van der Plancken, I.; Meersman, F.; Van Loey, A.; Hendrickx, M. Influence of environmental conditions on thermal stability of recombinant Aspergillus aculeatus pectinmethylesterase (2008), Food Chem., 111, 912-920.
[Carvalho 2008] Carvalho, A.B.; de Assis, S.A.; Leite, K.M.; Bach, E.E.; Oliveira, O.M. Pectin methylesterase activity and ascorbic acid content from guava fruit, cv. Predilecta, in different phases of development (2008), Int. J. Food Sci. Nutr., 60, 255-265.
[Zhi 2008] Zhi, X.; Zhang, Y.; Hu, X.; Wu, J.; Liao, X. Inactivation of apple pectin methylesterase induced by dense phase carbon dioxide (2008), J. Agric. Food Chem., 56, 5394-5400.
[Hirsch 2008] Hirsch, A.R.; Foerch, K.; Neidhart, S.; Wolf, G.; Carle, R. Effects of thermal treatments and storage on pectin methylesterase and peroxidase activity in freshly squeezed orange juice (2008), J. Agric. Food Chem., 56, 5691-5699.
[Sampedro 2008] Sampedro, F.; Rodrigo, D.; Hendrickx, M. Inactivation kinetics of pectin methyl esterase under combined thermal-high pressure treatment in an orange juice-milk beverage (2008), J. Food Eng., 86, 133-139.
[Karakus 2009] Karakus, E.; Pekyardimci, S. Immobilization of apricot pectinesterase (Prunus armeniaca L.) on porous glass beads and its characterization (2009), J. Mol. Catal. B, 56, 13-19.
[Lee 2008] Lee, H.; Rivner, J.; Urbauer, J.L.; Garti, N.; Wicker, L. De-esterification pattern of Valencia orange pectinmethylesterases and characterization of modified pectins (2008), J. Sci. Food Agric., 88, 2102-2110.
[Gasanova 2008] Gasanova, T.V.; Skurat, E.V.; Frolova, O.Y.; Semashko, M.A.; Dorokhov, Y.L. Pectin methylesterase as a factor of plant transcriptome stability (2008), Mol. Biol., 42, 421-429.
[Dedeurwaerder 2009] Dedeurwaerder, S.; Menu-Bouaouiche, L.; Mareck, A.; Lerouge, P.; Guerineau, F. Activity of an atypical Arabidopsis thaliana pectin methylesterase (2009), Planta, 229, 311-321.
[Ozler 2008] Ozler, A.; Karakus, E.; Pekyardimci, S. Purification and biochemical characteristics of pectinesterase from Malatya apricot (Prunus armeniaca L.) (2008), Prep. Biochem. Biotechnol., 38, 358-375.
[Ciardiello 2008] Ciardiello, M.A.; DAvino, R.; Amoresano, A.; Tuppo, L.; Carpentieri, A.; Carratore, V.; Tamburrini, M.; Giovane, A.; Pucci, P.; Camardella, L. The peculiar structural features of kiwi fruit pectin methylesterase: amino acid sequence, oligosaccharides structure, and modeling of the interaction with its natural proteinaceous inhibitor (2008), Proteins Struct. Funct. Bioinform., 71, 195-206.
[Salamanca 2010] Salamanca, G.; Rodriguez, R.; Quiralte, J.; Moreno, C.; Pascual, C.Y.; Barber, D.; Villalba, M. Pectin methylesterases of pollen tissue, a major allergen in olive tree (2010), FEBS J., 277, 2729-2739.
[Savary 2010] Savary, B.; Vasu, P.; Nunez, A.; Cameron, R. Identification of thermolabile pectin methylesterases from sweet orange fruit by peptide mass fingerprinting (2010), J. Agric. Food Chem., 58, 12462-12468.
[Evangelista 2014] Evangelista, D.E.; Schutzer de Godoy, A.; Fonseca Pereira de Paula, F.; Henrique-Silva, F.; Polikarpov, I. Expression, purification, crystallization and preliminary X-ray diffraction analysis of the pectin methylesterase from the sugar cane weevil Sphenophorus levis (2014), Acta Crystallogr. Sect. F, 70, 331-334.
[Spelbrink 2014] Spelbrink, R.E.; Giuseppin, M.L. Large-scale single step partial purification of potato pectin methylesterase that enables the use in major food applications (2014), Appl. Biochem. Biotechnol., 174, 1998-2006.
[Tu 2014] Tu, T.; Bai, Y.; Luo, H.; Ma, R.; Wang, Y.; Shi, P.; Yang, P.; Meng, K.; Yao, B. A novel bifunctional pectinase from Penicillium oxalicum SX6 with separate pectin methylesterase and polygalacturonase catalytic domains (2014), Appl. Microbiol. Biotechnol., 98, 5019-5028.
[Jiang 2014] Jiang, X.; Jia, Q.; Chen, L.; Chen, Q.; Yang, Q. Recombinant expression and inhibition mechanism analysis of pectin methylesterase from Aspergillus flavus (2014), FEMS Microbiol. Lett., 355, 12-19.
[Savary 2013] Savary, B.J.; Vasu, P.; Cameron, R.G.; McCollum, T.G.; Nunez, A. Structural characterization of the thermally tolerant pectin methylesterase purified from Citrus sinensis fruit and its gene sequence (2013), J. Agric. Food Chem., 61, 12711-12719.
[Jiang 2013] Jiang, X.; Chen, P.; Yin, M.; Yang, Q. Constitutive expression, purification and characterisation of pectin methylesterase from Aspergillus niger in Pichia pastoris for potential application in the fruit juice industry (2013), J. Sci. Food Agric., 93, 375-381.
[Dixit 2013] Dixit, S.; Upadhyay, S.K.; Singh, H.; Pandey, B.; Chandrashekar, K.; Verma, P.C. Pectin methylesterase of Datura species, purification, and characterization from Datura stramonium and its application (2013), Plant Signal. Behav., 8, e25681.
[Kant 2012] Kant, S.; Gupta, R. Purification of pectin methylesterase from Lycopersicon esculentum and its application (2012), Protein Pept. Lett., 19, 1205-1211.
[Rajulapati 2018] Rajulapati, V.; Sharma, K.; Dhillon, A.; Goyal, A. SAXS and homology modelling based structure characterization of pectin methylesterase a family 8 carbohydrate esterase from Clostridium thermocellum ATCC 27405 (2018), Arch. Biochem. Biophys., 641, 39-49 .
[Yan 2018] Yan, J.; He, H.; Fang, L.; Zhang, A. Pectin methylesterase31 positively regulates salt stress tolerance in Arabidopsis (2018), Biochem. Biophys. Res. Commun., 496, 497-501 .
[Habrylo 2018] Habrylo, O.; Evangelista, D.E.; Castilho, P.V.; Pelloux, J.; Henrique-Silva, F. The pectinases from Sphenophorus levis Potential for biotechnological applications (2018), Int. J. Biol. Macromol., 112, 499-508 .
[L'Enfant 2015] L'Enfant, M.; Domon, J.M.; Rayon, C.; Desnos, T.; Ralet, M.C.; Bonnin, E.; Pelloux, J.; Pau-Roblot, C. Substrate specificity of plant and fungi pectin methylesterases identification of novel inhibitors of PMEs (2015), Int. J. Biol. Macromol., 81, 681-691 .
[Kent 2016] Kent, L.M.; Loo, T.S.; Melton, L.D.; Mercadante, D.; Williams, M.A.; Jameson, G.B. Structure and properties of a non-processive, salt-requiring, and acidophilic pectin methylesterase from Aspergillus niger provide insights into the key determinants of processivity control (2016), J. Biol. Chem., 291, 1289-1306 .
[Senechal 2017] Senechal, F.; Habrylo, O.; Hocq, L.; Domon, J.M.; Marcelo, P.; Lefebvre, V.; Pelloux, J.; Mercadante, D. Structural and dynamical characterization of the pH-dependence of the pectin methylesterase-pectin methylesterase inhibitor complex (2017), J. Biol. Chem., 292, 21538-21547 .
[Zhang 2018] Zhang, Z.; Dong, J.; Zhang, D.; Wang, J.; Qin, X.; Liu, B.; Xu, X.; Zhang, W.; Zhang, Y. Expression and characterization of a pectin methylesterase from Aspergillus niger ZJ5 and its application in fruit processing (2018), J. Biosci. Bioeng., 126, 690-696 .
[Kotnala 2018] Kotnala, B.; N, S.M.; Vasu, P. Purification and characterization of a salt-dependent pectin methylesterase from Carica papaya fruit mesocarp-exocarp tissue (2018), J. Food Sci., 83, 2062-2070 .
[Uenal 2015] Uenal, M.U.e.; Sener, A. Extraction and characterization of pectin methylesterase from Alyanak apricot (Prunus armeniaca L) (2015), J. Food Sci. Technol., 52, 1194-1199 .
[Jeong 2015] Jeong, H.Y.; Nguyen, H.P.; Lee, C. Genome-wide identification and expression analysis of rice pectin methylesterases implication of functional roles of pectin modification in rice physiology (2015), J. Plant Physiol., 183, 23-29 .
[Rajulapati 2017] Rajulapati, V.; Goyal, A. Molecular cloning, expression and characterization of pectin methylesterase (CtPME) from Clostridium thermocellum (2017), Mol. Biotechnol., 59, 128-140 .
[Levesque-Tremblay 2015] Levesque-Tremblay, G.; Mueller, K.; Mansfield, S.D.; Haughn, G.W. Highly methyl esterified seeds is a pectin methyl esterase involved in embryo development (2015), Plant Physiol., 167, 725-737 .
[Jeong 2018] Jeong, H.Y.; Nguyen, H.P.; Eom, S.H.; Lee, C. Integrative analysis of pectin methylesterase (PME) and PME inhibitors in tomato (Solanum lycopersicum) identification, tissue-specific expression, and biochemical characterization (2018), Plant Physiol. Biochem., 132, 557-565 .
[Tayi 2016] Tayi, L.; Maku, R.V.; Patel, H.K.; Sonti, R.V. Identification of pectin degrading enzymes secreted by Xanthomonas oryzae pv. oryzae and determination of their role in virulence on rice (2016), PLoS ONE, 11, e0166396 .